Organism: Bacillus cereus (strain G9842)

Member: Bifunctional protein GlmU, gene glmU (BCG9842_B5262), UniProt B7ISV9, EC 2.7.7.23, 2.3.1.157
  alpha-D-glucosamine 1-phosphate + acetyl-CoA = N-acetyl-alpha-D-glucosamine 1-phosphate + CoA + H(+) [RHEA:13725]
  N-acetyl-alpha-D-glucosamine 1-phosphate + UTP + H(+) = UDP-N-acetyl-alpha-D-glucosamine + diphosphate [RHEA:13509]
  Cofactors: Mg(2+)
  Location: Cytoplasm
  Evidence for the pathway: by sequence model

Pathway: LPS lipid A biosynthesis (bacterial outer membrane biogenesis) in Bacillus cereus (strain G9842).
